Exercise training maintains cardiovascular health: signaling pathways involved and potential therapeutics
Exercise training maintains cardiovascular health: signaling pathways involved and potential therapeutics. Huihua Chen, et al. Signal Transduct Target Ther. 2022;7:306. PMC9437103, F5

The eNOS/NO signaling pathway in exercise-induced vascular adaptations and exercise-induced cardioprotection. Exercise can activate the eNOS/NO signaling pathway through either calcium-dependent or -independent ways. Exercise-induced shear stress leads to an increase of intracellular Ca2+ within endothelial cells, which then interacts with calmodulin and activates eNOS and NO generation. Exercise can also activate the PI3K/AKT, AMPK, and PKA signaling pathways and subsequently increase eNOS phosphorylation and NO generation. The NO promotes angiogenesis or diffuses into adjacent vascular smooth muscle cells or cardiac muscle cells to induce cGMP-dependent relaxation. In cardiac muscle cells, exercise promotes the association of eNOS to the mitochondrial membrane, leading to increased NO bioavailability and S-nitrosylation of proteins involved in mitochondrial respiratory function, electron transport, and mPTP opening. The NO can further inhibit ROS and Ca2+ interaction in the mitochondria and then protect cardiomyocytes from cell death. Meanwhile, the eNOS located in the caveolae within cardiac myocytes can also be activated by exercise-associated myocardial stress to facilitate the opening of sarcoplasmic reticulum RyR2. eNOS endothelial nitric oxide synthase, NO nitric oxide, NE norepinephrine, β3-AR β3-adrenoceptor, VEGFR vascular endothelial growth factor receptor, PI3K phosphoinositide-3 kinase, AKT protein kinase B, AMPK adenosine monophosphate-activated protein kinase, GPCR G protein-coupled receptor, AC adenylate cyclase, PKA protein kinase A, sGC soluble guanylyl cyclase, cGMP cyclic guanosine monophosphate, SNO N-nitrosylation, ROS reactive oxygen species, mPTP mitochondrial permeability transition pore, c cytochrome c, ER endoplasmic reticulum, RyR2 reticulum ryanodine receptor type 2

Automatic matches of the figure's words to Mus musculus gene names (unchecked): ac, sno, Zan, Ryr2
